# Zoliflodacin (USAN/INN)
KEGG drug D11726
Also called: Nuzolvence (TN)

Properties
- Formula: C22H22FN5O7
- Exact mass: 487.1503
- Mol weight: 487.44

Efficacy
- Antibacterial, Nucleic acid biosynthesis inhibitor

Diseases
- Uncomplicated urogenital gonorrhea due to Neisseria gonorrhoeae

Targets
- DNA gyrase
- topoisomerase IV

Classification
- Antimicrobials > Antibacterials > Nucleic acid synthesis inhibitor > Fluoroquinolone
- New drug approvals in the USA [br08319.html] > New molecular entities and new therapeutic biological products
- New drug approvals in the USA, Europe and Japan [br08328.html] > Approval dates by FDA, EMA and PMDA

Comment
- Product: D11726<US>

Cross-references
- CAS: 1620458-09-4
- PubChem: 405226592
- ChEBI: 747123
- PDB-CCD: R8U[PDBj]
